MNXR131020: aldehyde oxidase

Reaction: 3,4-dihydroxybenzoate (MNXM1137687) + H2O2 (MNXM732620) = 3,4-dihydroxyphenylacetaldehyde (MNXM1401) + O2 (MNXM735438) + H2O (WATER)
Not balanced or not checked.
Compounds:
- 3,4-dihydroxybenzoate (MNXM1137687; chebi:36241), C7H5O4, charge -1, SMILES O=C([O-])C1=CC(O)=C(O)C=C1
- H2O2 (MNXM732620; chebi:16240), H2O2, charge 0, SMILES [H]OO[H]
- 3,4-dihydroxyphenylacetaldehyde (MNXM1401; chebi:27978), C8H8O3, charge 0, SMILES O=CCC1=CC=C(O)C(O)=C1
- O2 (MNXM735438; chebi:15379), O2, charge 0, SMILES O=O
- H2O (WATER; mnx:WATER), H2O, charge 0, SMILES [H]O[H]
EC numbers: 1.2.3.1 (aldehyde oxidase)

The same reaction in each source database:
- SABIO-RK 12030: H2O + O2 + 3,4-Dihydroxyphenylacetaldehyde = H2O2 + 3,4-Dihydroxybenzoate
